iron(III)-ascorbic acid complex
Bos, Comparative Toxicogenomics Database, MeSH C061126

Effects on cell and tissue processes:
- iron(III)-ascorbic acid complex results in increased membrane lipid catabolic process, in Brain (PMID 1884432)
- Ketoconazole inhibits the reaction [iron(III)-ascorbic acid complex results in increased membrane lipid catabolic process], in Brain (PMID 1884432)
